Curated chemical-gene interactions, Comparative Toxicogenomics Database
Organism: Rattus norvegicus

The compound results in increased expression of protein:
- Ager, App, Bace1, Casp3 (PMID 36195188)

The compound results in decreased expression of protein:
- Ppargc1a, Tfam (PMID 36195188)

The compound results in decreased phosphorylation of protein:
- Gsk3b (PMID 36195188)

The compound results in increased phosphorylation of protein:
- Mapt (PMID 36195188)

Interactions in context:
- 7,3'-dihydroxy-4'-methoxyisoflavone inhibits the reaction [the compound results in increased expression of AGER protein] (PMID 36195188)
- 7,3'-dihydroxy-4'-methoxyisoflavone inhibits the reaction [the compound results in increased expression of APP protein] (PMID 36195188)
- 7,3'-dihydroxy-4'-methoxyisoflavone inhibits the reaction [the compound results in increased expression of BACE1 protein] (PMID 36195188)
- 7,3'-dihydroxy-4'-methoxyisoflavone inhibits the reaction [the compound results in increased expression of CASP3 protein] (PMID 36195188)
- 7,3'-dihydroxy-4'-methoxyisoflavone inhibits the reaction [the compound results in decreased phosphorylation of GSK3B protein] (PMID 36195188)
- 7,3'-dihydroxy-4'-methoxyisoflavone inhibits the reaction [the compound results in increased phosphorylation of MAPT protein] (PMID 36195188)
- 7,3'-dihydroxy-4'-methoxyisoflavone inhibits the reaction [the compound results in decreased expression of PPARGC1A protein] (PMID 36195188)
- 7,3'-dihydroxy-4'-methoxyisoflavone inhibits the reaction [the compound results in decreased expression of TFAM protein] (PMID 36195188)

Effects on cell and tissue processes:
- 7,3'-dihydroxy-4'-methoxyisoflavone inhibits the reaction [the compound affects metabolic process], in PC12 Cells (PMID 36195188)
- the compound affects metabolic process, in PC12 Cells (PMID 36195188)
- 7,3'-dihydroxy-4'-methoxyisoflavone inhibits the reaction [the compound affects visual learning] (PMID 36195188)
- the compound affects visual learning (PMID 36195188)

Compound: Glycation End Products, Advanced (MeSH D017127)
